Samm50 (MGI:MGI:1915903)
Organism: Mus musculus
Type: Gene Ontology causal activity model

Other statements:
- Samm50 (located in mitochondrial inner membrane) [high throughput direct assay: PMID 12865426]
- Samm50 (located in mitochondrion) [high throughput direct assay: PMID 18614015]